UNC5B (unc-5 homolog B (C. elegans))
Signalling relations curated in SPIKE. Organism: Homo sapiens.

- Downstream: UNC5B activates (+) the regulation of DAPK1 by PP2A by dephosphorylation, acting on PPP2R3B [Llambi 2005, PMID 15729359]
- Downstream: UNC5B activates (+) DAPK1 by physical interaction. binding to DAPk in absence of ligand leads to dephosphorylation of DAPk on Ser308 and activation [Llambi 2005, PMID 15729359]
- Interacts with: PPP2R1B [PMID 21172653]